# LOXL3
Organism: Homo sapiens
Identifier: P58215
Protein name: Lysyl oxidase homolog 3

Regulation collected from pathway and interaction resources:
Binding partners, no direction known: APMAP [HPRD, SPIKE; PMID 16169070]

Intercellular roles and location: ecm, ecm regulator, extracellular, intracellular, receptor, secreted, secreted enzyme